A KEGG ortholog group

## Functional classification
- KEGG Orthology (KO) > Brite Hierarchies > Protein families: signaling and cellular processes > Transporters
- Transporters > Other transporters > Electrochemical potential-driven transporters

The ortholog described above: 8-amino-7-oxononanoate transporter
KEGG ortholog K19565
Symbol: BIO5

## Genes in model organisms
- Saccharomyces cerevisiae (budding yeast): BIO5

## Cross-references
- COG: COG0531
- TC: 2.A.3.4.4

## References
- Phalip V et al. Characterization of the biotin biosynthesis pathway in Saccharomyces cerevisiae and evidence for a cluster containing BIO5, a novel gene involved in vitamer uptake. Gene 232:43-51 (1999) doi:10.1016/S0378-1119(99)00117-1
